Solute carrier organic anion transporter family member 1B3 (SLCO1B3, UniProt Q9NPD5)

Organism: Homo sapiens

Function
Mediates the Na(+)-independent transport of organic anions such as 17-beta-glucuronosyl estradiol, taurocholate, triiodothyronine (T3), leukotriene C4, dehydroepiandrosterone sulfate (DHEAS), methotrexate and sulfobromophthalein (BSP)

Transport
Mycophenolic acid: Blood Vessel => Intestine, Epithelial Cell, Cytosol; transporter in Liver, Hepatocyte, Cell Membrane
Mycophenolate mofetil: Intestine, Cytosol => Liver, Hepatocyte, Cytosol; transporter in Liver, Hepatocyte, Cell Membrane
Paclitaxel: Extracellular Space => Cytoplasm; transporter in Cell Membrane
Docetaxel: Extracellular Space => Cytoplasm; transporter in Cell Membrane